Data on one enzyme class from the literature (BRENDA) (part 5 of 6)

Subunits:
- approximate molecular weight of full length and truncated mutants; Salmonella enterica [Johnson 2004]
- each subunit is composed of a bundle of 5 alpha-helices, the active site lies at the junction between the subunits; Thermoplasma acidophilum [Saridakis 2004]
- structural comparisons between apo BcPduO and BcPduO in complex with MgATP reveal that the N-terminal strands of both structures are ordered, which is in contrast with the most previously available PduO-type adenosyltransferase structures. Apo BcPduO is bound to additional dioxane molecules causing a side chain conformational change at the Tyr30 residue, which is an important residue that mediates hydrogen bonding with ATP molecules upon binding of cobalamin to the active site; Bacillus cereus [Park 2011]
- x * 19230, recombinant enzyme with a 6His-tag, matrix-assisted laser desorption ionization-time-of-flight mass spectroscopy. The 6His-tagged recombinant enzyme can exist as an oligomer in SDS-PAGE; Sulfurisphaera tokodaii [Tanaka 2007]
- x * 36812, sequence calculation, full length enzyme; Salmonella enterica [Johnson 2004]
- dimer (2 * 25000, SDS-PAGE); Salmonella enterica subsp. enterica serovar Typhimurium [Suh 1995]
- dimer (2 * 28000, SDS-PAGE); Pseudomonas denitrificans (nom. rej.) [Debussche 1991]
- homodimer (2 * 30000, SDS-PAGE); Salmonella enterica [Moore 2014]
- trimer; Thermoplasma acidophilum [Saridakis 2004]
- trimer (3 * 20000, revealed by size-exclusion chromatography and crystal structure analysis); Sulfurisphaera tokodaii [Tanaka 2007]
- trimer (gel filtration); Thermoplasma acidophilum [Saridakis 2004]
- trimer (gel-filtration); Thermoplasma acidophilum [Saridakis 2004]
- trimer (the enzyme forms a tightly associated trimer, where the monomer comprises a five-helix bundle and the active sites lie on the subunit interfaces, invariant residues and their function within the ATR structure, detailed overview); Homo sapiens [Schubert 2006]
- trimer (three molecules in asymmteric unit, oligomerisation mediated by ionic interactions and hydrogen bondings); Burkholderia thailandensis [Moon 2008]
- trimer (wild-type and mutants D35N and R128K, revealed by gel filtration chromatography); Limosilactobacillus reuteri [Mera 2007]

Molecular weight:
- no extra band of recombinant hexa-His tagged protein in Western blotting; Sulfurisphaera tokodaii [Tanaka 2007]
- 17890 Da (MALDI-TOF analyses of recombinant hexa-His tagged protein, N-terminal deletion due to cleavage between Thr12 and Lys13, proportion of this species increases over time); Sulfurisphaera tokodaii [Tanaka 2007]
- 19200 Da (theoretical, deduced from primary sequence); Sulfurisphaera tokodaii [Tanaka 2007]
- 19230 Da (MALDI-TOF analyses of recombinant hexa-His tagged protein, N-terminal deletion due to cleavage between Thr11 and Asn12); Sulfurisphaera tokodaii [Tanaka 2007]
- 19230 Da (matrix-assisted laser desorption ionization-time-of-flight mass spectroscopy); Sulfurisphaera tokodaii [Tanaka 2007]
- 20000 Da (3 * 20000, revealed by size-exclusion chromatography and crystal structure analysis); Sulfurisphaera tokodaii [Tanaka 2007]
- 20400 Da (theoretical, deduced from primary sequence); Sulfurisphaera tokodaii [Tanaka 2007]
- 25000 Da (2 * 25000, SDS-PAGE); Salmonella enterica subsp. enterica serovar Typhimurium [Suh 1995]
- 28000 Da (2 * 28000, SDS-PAGE); Pseudomonas denitrificans (nom. rej.) [Debussche 1991]
- 30000 Da (2 * 30000, SDS-PAGE); Salmonella enterica [Moore 2014]
- 36600 Da (calculated from amino acid sequence); Salmonella enterica subsp. enterica serovar Typhimurium [Johnson 2001]
- 36812 Da (x * 36812, sequence calculation, full length enzyme); Salmonella enterica [Johnson 2004]
- 37000 Da (SDS-PAGE of recombinant enzyme expressed in E. coli); Salmonella enterica subsp. enterica serovar Typhimurium [Johnson 2001]
- 42000 Da (non-denaturing PAGE); Salmonella enterica subsp. enterica serovar Typhimurium [Suh 1995]
- 44000 Da (gel filtration); Serratia plymuthica [Sato 1984]
- 52000 Da (SDS-PAGE, recombinant enzyme without mitochondrial targeting sequence); Homo sapiens [Leal 2003]
- 54000 Da (calculated from amino acid sequence of recombinant enzyme without mitochondrial targeting sequence); Bos taurus [Leal 2003]
- 55000 Da (calculated from amino acid sequence of recombinant enzyme without mitochondrial targeting sequence); Homo sapiens [Leal 2003]
- 56000 Da (HPLC gel filtration); Pseudomonas denitrificans (nom. rej.) [Debussche 1991]
- 56000 Da (SDS-PAGE, recombinant enzyme with mitochondrial targeting sequence); Homo sapiens [Leal 2003]
- 58000 Da (calculated from amino acid sequence of recombinant enzyme with mitochondrial targeting sequence); Bos taurus, Homo sapiens [Leal 2003]
- 60000 Da (extra band of recombinant hexa-His tagged protein in Western blotting); Sulfurisphaera tokodaii [Tanaka 2007]
- 70000 Da (PAGE); Pseudomonas denitrificans (nom. rej.) [Debussche 1991]

pH optimum:
- 7 (assay at); Salmonella enterica [Buan 2006b]
- 8; Serratia plymuthica, Thermoplasma acidophilum, Methanosarcina mazei [Sato 1984, Saridakis 2004, Buan 2006a]
- 8 (assay at); Pseudomonas denitrificans (nom. rej.), Salmonella enterica subsp. enterica serovar Typhimurium, Salmonella enterica, Bos taurus, Homo sapiens, Thermoplasma acidophilum, Limosilactobacillus reuteri, Sulfurisphaera tokodaii, Methylorubrum extorquens [Debussche 1991, Suh 1995, Fonseca 2001, Leal 2003, Saridakis 2004, Stich 2005b, Buan 2004, Johnson 2004, Leal 2004, St.Maurice 2007, Zhang 2006, Tanaka 2007, Mera 2009, Padovani 2009, Mera 2010, Zhang 2009, Moore 2012]
- 8 (phosphate or Tris buffer); Clostridium tetanomorphum [Vitols 1966]

pH range:
- 7-8.5 (30% of maximal activity at pH 7.5); Salmonella enterica [Buan 2006b]
- 7.5-8.5 (75% of maximal activity at pH 7.5, 94% at pH 8.5); Methanosarcina mazei [Buan 2006a]

Temperature optimum:
- 20 °C (assay at); Methylorubrum extorquens [Padovani 2009]
- 25 °C (assay at); Salmonella enterica, Salmonella enterica subsp. enterica serovar Typhimurium [Buan 2004, Moore 2012]
- 30 °C (assay at); Pseudomonas denitrificans (nom. rej.) [Debussche 1991]
- 37 °C (assay at); Clostridium tetanomorphum, Lactobacillus leichmannii, Salmonella enterica subsp. enterica serovar Typhimurium, Salmonella enterica, Bos taurus, Homo sapiens, Methanosarcina mazei, Limosilactobacillus reuteri [Vitols 1966, Beck 1980, Suh 1995, Fonseca 2001, Johnson 2001, Leal 2003, Johnson 2004, Leal 2004, Buan 2006a, Buan 2005, Buan 2006b, St.Maurice 2007, Zhang 2006, Mera 2009, Mera 2010]
- 50 °C; Serratia plymuthica [Sato 1984]
- 70 °C; Thermoplasma acidophilum [Saridakis 2004]
- 70 °C (assay at); Thermoplasma acidophilum [Saridakis 2004]
- 80 °C (assay at); Sulfurisphaera tokodaii [Tanaka 2007]

Temperature range:
- 25-80 °C; Thermoplasma acidophilum [Saridakis 2004]

Thermal stability:
- 4 °C (stable for several weeks with dithiothreitol); Salmonella enterica subsp. enterica serovar Typhimurium [Suh 1995]
- 55 °C (sharp decrease in activity with preincubation at 55°C or higher); Salmonella enterica subsp. enterica serovar Typhimurium [Suh 1995]
- 60 °C (no appreciable loss of activity after 10 min); Clostridium tetanomorphum [Vitols 1966]

Stability:
- 2-mercaptoethanol stabilizes during purification; Clostridium tetanomorphum, Lactobacillus leichmannii [Vitols 1966, Beck 1980]
- 2-mercaptoethanol stabilizes the enzyme during purfication; Thermoplasma acidophilum [Saridakis 2004]
- dithiothreitol stabilizes the enzyme; Salmonella enterica [Stich 2005b]
- DTT required to maintain activity; Salmonella enterica subsp. enterica serovar Typhimurium [Suh 1995]
- DTT stabilizes during purification and storage, removal leads to complete loss of activity; Pseudomonas denitrificans (nom. rej.) [Debussche 1991]
- repeated freeze-thawing inactivates; Clostridium tetanomorphum, Lactobacillus leichmannii [Vitols 1966, Beck 1980]
- secondary structure is retained even in 7 M guanidine hydrochroride; Sulfurisphaera tokodaii [Tanaka 2007]
- secondary structure stable even at 7 M guanidine hydrochloride as revealed by circular dichroism spectrophotometry, stability may be due to high numbers of ion pairs and ion pair networks around the active site (especially Glu125) and 3fold axis; Sulfurisphaera tokodaii [Tanaka 2007]
- secondary structure starts melting in presence of 3.5 M guanidine hydrochloride and is completely denatured at 4.5 M as revealed by circular dichroism spectrophotometry, possibly due to lower numbers of ion pairs and ion pair networks around the putative active site and 3fold axis compared to homolog ST1454; Sulfurisphaera tokodaii [Tanaka 2007]
- stable; Thermoplasma acidophilum [Saridakis 2004]

Storage:
- -20°C, in 50% glycerol, 6 months, no loss of activity; Salmonella enterica [Moore 2014]
- -20°C, lyophilized, at least 1 week; Clostridium tetanomorphum [Vitols 1966]
- -20°C, more than 50% loss of activity within 1 week, with 50% glycerol only 20% loss of activity; Lactobacillus leichmannii [Beck 1980]
- 2-mercaptoethanol stabilizes during storage; Clostridium tetanomorphum, Lactobacillus leichmannii [Vitols 1966, Beck 1980]
- 4°C, about 1 month; Clostridium tetanomorphum [Vitols 1966]
- DTT stabilizes during storage; Lactobacillus leichmannii [Beck 1980]

Oxidation stability:
- enzyme is oxygen-labile; Salmonella enterica [Stich 2005b]
- EutT is oxygen-labile, exposure to air leads to complete loss of activity; Salmonella enterica, Salmonella enterica subsp. enterica serovar Typhimurium [Buan 2004]
- the enzyme loses all activity upon exposure to air and H2O2; Salmonella enterica [Moore 2014]

Organic solvents:
- guanidine-HCl (7 M, activity is retained); Sulfurisphaera tokodaii [Tanaka 2007]

Crystal structure:
- 3fold symmetric trimer of five counterclockwise helix bundles, one molecule in asymmetric unit, polypropylene glycol 400 molecule captured in putative active site (positively charged, important residues: Asp32, Arg118), crystals of selenomethionine derivative: space group P2(1)3, unit cell parameters: a, b, c: 84.67 A, hanging-drop vapour-diffusion method: protein solution (15 mg/ml) + reservoir solution (pH 8.1, 2.5 M ammonium sulphate, 2% polypropylene glycol 400); Sulfurisphaera tokodaii [Tanaka 2007]
- apoenzyme and in complex with Mg2+/ATP, C-centred orthorhombic space group C222(1), unit cell parameters: a: 64.93 A, b: 137.08 A, c: 158.55 A, alpha, beta, gamma: 90°, one trimer in the asymmetric unit, sitting-drop combined with hanging-drop vapour-diffusion method: 13 mg/ml protein solution, precipitants: 1.55-1.6 M ammonium sulfate, 9-10% (v/v) dioxane (pH 6.5), for complex: 4 mM ATP and 4 mM Mg2+; Bacillus cereus [Park 2008a]
- hanging-drop vapor diffusion method; Sulfurisphaera tokodaii [Tanaka 2007]
- mutants D35N (without tag) in complex with ATP and cob(II)alamin and R132K (without tag) in complex with ATP, thin plate crystals, space group P6(3), two monomers in the asymmetric unit, unit cell parameters: a, b: 65A, c: 169A, beta: 90°; vapour-diffusion under anoxic conditions, protein solution (15 mg/ml, containing ATP, hydroxycobalamin and a reducing system of NADH, FMN, and flavodoxin reductase), reservoir solution (incl. 14-16% PEG8000, pH6); Limosilactobacillus reuteri [Mera 2007]
- native (PDB: 2ZHY, with ordered N-terminal loop and formed active site) and in complex with ATP (PDB: 2ZHZ, substrate-binding cleft is widened and the N-terminal loop swung out and conformational shift of Arg129 side chain upon ATP-binding, similar structure to human and Lactobacillus reuteri PduO except for interaction of NH2 nitrogen atom of Arg11 with gamma-phosphate of ATP), five alpha helix bundle, monomeric subunits almost identical conformations in both structures, crystals: orthothrombic space group C222(1), three monomers in the asymmetric unit, unit cell parameters: a: 52.55/53.91, b: 148.98/148.17, c: 157.35/158.10, microcrystals (from sitting-drop vapour-diffusion at 22°C) scaled up by hanging-drop vapour diffusion, reservoir solution (pH5.7, 22% (w/v) isopropanol, 12% (v/v) PEG4000), PduO-MgATP complex: ATP soaked into native PduO crystals, molecular replacement using PDB: 2G2D as model; Burkholderia thailandensis [Moon 2008]
- purified recombinant CobA in complex with ATP, four-coordinate cobalamin, and five-coordinate cobalamin, hanging drop vapour diffusion method, 0.002 ml of 10 mg/ml CobA protein in 20 mM Tris-HCl, pH 8.0, 20 mM NADH, 3 mM ATP, 4.5 mM MgCl2, and 2 mM HOCbl, is mixed with 0.002 ml of well solution containing 100 mM MES, pH 6.0, 320 mM NaCl, and 19.6% w/v PEG4000, X-ray diffraction structure determination and analysis at 1.95 A resolution; Salmonella enterica [Moore 2012]
- purified recombinant His-tagged enzyme in complex with its substrates, hanging drop vapour diffusion method, 20°C, 0.004 ml of 20 mg/ml protein in 10 mM Tris-HCl, pH 8.0, is mixed with 0.004 ml od precipitant solution containing 0.1 M HEPES, pH 8.5, 1.1 M ammonium sulfate, 2 mM ATP, 55 mM MgCl2, 165 mM NaCl, and 15 mM cob(I)alamin, 7 days, X-ray diffraction structure determination and analysis at 1.68 A resolution; Limosilactobacillus reuteri [St.Maurice 2007]
- purified recombinant PduO in complex with ATP, hanging drop vapor diffusion method, mixing o 0.001 ml of 13 mg/ml protein solution, with or without 4 mM ATP and 4 mM MgCl2, with 0.001 ml of optimized reservoir solution containing 100 mM MES, pH 6.5, 1.52 M ammonium sulfate, 9% v/v dioxane, followed by equilibration over 0.5 ml of the mother liquor, the cryoprotection solution contains 50 mM MES, pH 6.5, 0.76 M ammonium sulfate, 4.5% v/v dioxane, and 1.7 M sodium malonate, pH 7.0, X-ray diffraction structure determination and analysis; Bacillus cereus [Park 2011]
- purified recombinant wild-type and selenomethionine-labeled enzymes, crystal growth from 0.4 M ammonium phosphate, 4% methyl-pentanediol, 5% glycerol, at 20°C, X-ray diffraction structure determination and analysis at 1.5-1.9 A resolution; Thermoplasma acidophilum [Saridakis 2004]
- sitting drop vapour diffusion method. The structure of PduOC co-crystallized with heme is solved (1.9 A resolution) showing an octameric assembly with four heme moieities; Salmonella enterica [Ortiz de Orue Lucana 2016]
- sparse matrix method at 20°C; Sulfurisphaera tokodaii [Tanaka 2007]
- trimer of three independent five-helix bundles, active sites at the interface between adjacent monomers, no significant structural changes accompany catalysis, precatalytic complex with ATP: cob(II)alamin (PDB: 3CI1, four-coordinate, base-off cob(II)alamin intermediate, enzyme with fully ordered six C-terminal residues and potassium ion in active site), complex with tripolyphosphate: adenosylcobalamin (PDB: 3CI3, partially occupied with five-coordinate adenosylcobalamin), precatalytic complex with ATP: cob(II)inamide (PDB: 3CI4, cob(II)inamide-binding structurally indistinguishable from cob(II)alamin-binding), binding of cobalamin and cobinamide (lacking dimethylbenzimidazole moiety) in identical positions and orientation, space group R3, one molecule in asymmetric unit, unit cell parameters: a: 67.8-68, b: 67.8-68, c: 110.9-111.3, beta: 90°, molecular replacement using PDB: 2NT8 as model; vapour-diffusion with tag-cleaved protein solution (18-22 mg/ml, in presence of hydroxycobalamin and/or adenosylcobalamin or dicyanocobinamide, ATP etc.) and reservoir solution (10-13% (w/v) PEG 8000, pH 6), cubic crystals, crystallisation under anoxic conditions in presence of flavin-dependent reducing system; Limosilactobacillus reuteri [St Maurice 2008]
- trimer with noncrystallographic 3fold symmetry in the asymmetric unit, consistent of five helix bundles, identical topology to ST1454 but less ion pairs around the putative active site, crystals: space group P4(1)2(1)2, unit cell parameters: a, b: 117.58 A, c: 79.05 A, hanging-drop vapour-diffusion method: protein solution (21 mg/ml) + reservoir solution (pH6.8, 0.5 M ammonium sulfate, 2% polypropylene glycol 400), molecular replacement; Sulfurisphaera tokodaii [Tanaka 2007]

Cloning:
- 2 enzymes encoded by genes eutT and cobA, DNA sequence determination, analysis of several geno- and phenotypic strains, enzyme is expressed e.g. as fusion protein or to complement a deficient strain, overview; Salmonella enterica, Salmonella enterica subsp. enterica serovar Typhimurium [Buan 2004]
- DNA sequence determination and analysis, expression of 2 polymorphic variants 239K and 239M of the enzyme in Escherichia coli as soluble proteins; Homo sapiens [Leal 2004]
- expressed in Escherichia coli; Bos taurus, Homo sapiens [Leal 2003, Zhang 2009]
- expressed in Escherichia coli as an N-terminal His-tagged fusion protein; Limosilactobacillus reuteri, Homo sapiens [Park 2008b, Mera 2009, Mera 2010]
- expressed in Escherichia coli BL21 cells; Salmonella enterica [Pallares 2014]
- expressed in Escherichia coli BL21(DE3) cells; Salmonella enterica [Moore 2014]
- expression in Escherichia coli as a 6His-tagged fusion protein; Sulfurisphaera tokodaii [Tanaka 2007]
- expression in Escherichia coli as a His-tagged protein; Sulfurisphaera tokodaii [Tanaka 2007]
- expression in Escherichia coli in strain BL21(DE3) of the wild-type enzyme and in strain B834(DE3) as selenomethionine-labeled enzyme; Thermoplasma acidophilum [Saridakis 2004]
- expression of the enzyme in C57/Bl6 mice using an adeno-associated virus vector, rAAV 2 and 8 vectors, with primer pairs specific to the cytomegalovirus enhancer/chicken beta-actin, CBAT, promoter, quantitative and semiquantitative expression analysis in murine liver, overview; Homo sapiens [Erger 2007]
- expression of wild-type and mutant enzymes in Escherichia coli strain DH5alpha as maltose-binding-protein or GST fusion protein; Homo sapiens [Zhang 2006]
- expression of wild-type enzyme in Escherichia coli in inclusion bodies, expression of truncated mutants in Escherichia coli; Salmonella enterica [Johnson 2004]
- from genomic DNA in pET-28a for expression in Escherichia coli BL21 (DE3); Bacillus cereus [Park 2008a]
- from genomic DNA in pET20b for expression with N-terminal hexa-His tag in Escherichia coli strain BL21 (DE3); Sulfurisphaera tokodaii [Tanaka 2007]
- from genomic DNA in pET20b for expression with N-terminal hexa-His tag in Escherichia coli strain BL21 (DE3) or B834 (DE3) for the selenomethionine derivative; Sulfurisphaera tokodaii [Tanaka 2007]
- from genomic DNA in pET28a for expression with a C-terminal hexa-His tag in Escherichia coli BL21 (DE3); Burkholderia thailandensis [Moon 2008]
- gene cobA, recombinant overexpression of tagless, wild-type CobA and expression of His7-tagged mutant CobAs in Escherichia coli strain BL21(lambdaDE3) carrying a null allele of btuR, the cobA homologue in this bacterium; Salmonella enterica [Moore 2012]
- gene cobAMm, expression in a Salmonella enterica strain lacking the housekeeping CobA enzyme restores coenzyme B12 synthesis, overexpression in Escherichia coli strain BL21(DE3); Methanosarcina mazei [Buan 2006a]
- gene eutT, overexpression of His-tagged enzyme in Escherichia coli as insoluble protein; Salmonella enterica [Buan 2006b]
- gene pduO, expression of His-tagged enzyme in Escherichia coli strain BL21(DE3); Limosilactobacillus reuteri [St.Maurice 2007]
- gene pduO, overexpression in Escherichia coli strain BL21 (DE3) and secretion to the medium; Bacillus cereus [Park 2011]
- gene pduO, recombinant overexpression of His-tagged wild-type and mutant PduOs in Escherichia coli; Limosilactobacillus reuteri [Park 2012]
- overexpression of wild-type and mutant enzymes in Escherichia coli using strain BL21(DE3) for the His-tagged variant, and several derivatives of strain DH5alpha, overview; Salmonella enterica [Buan 2005]
- QuickChangeXL site-directed mutagenesis performed on wild-type LrpduO in pTEV3 before expression of wild-type and variants in Escherichia coli BL21(DE3) with a rTEV protease-cleavable N-terminal hexa-His tag; Limosilactobacillus reuteri [Mera 2007]
- recombinantly expressed in Escherichia coli; Methylorubrum extorquens [Padovani 2009]
- structural gene cobA; Salmonella enterica [Johnson 2001]
- structural gene cobO; Pseudomonas denitrificans (nom. rej.) [Crouzet 1991]
- structural gene pduO; Salmonella enterica subsp. enterica serovar Typhimurium [Johnson 2001]
- without mitochondrial targeting sequence from plasmid pNL166 harbouring the coding sequence, native or with C-terminal octa-His tag into pTA925 to introduce a linker region necessary for expression in Escherichia coli BL21DE3 RIL and ATR-deficient Salmonella strain BE620, hATR in pCF13 (N-terminal octa-His tag) and pCF15 (C-terminal octa-His tag) for transformation and random mutagenesis in Escherichia coli mutator strain XL1-Red followed by expression in BE620; Homo sapiens [Fan 2008]

Purification:
- 2 recombinant polymorphic variants 239K and 239M of the enzyme from Escherichia coli in a multistep procedure to homogeneity, 4.5- and 5.4fold, respectively; Homo sapiens [Leal 2004]
- after expression at 16°C, lysis with French pressure cell, pH 7.5, and centrifugation; Homo sapiens [Fan 2008]
- ammonium sulfate precipitation followed by two chromatographic steps; Salmonella enterica subsp. enterica serovar Typhimurium [Suh 1995]
- centrifugation and SDS-PAGE; Homo sapiens [Leal 2003]
- centrifugation, Mono Q chromatography and gel filtration; Pseudomonas denitrificans (nom. rej.) [Debussche 1991]
- from bacterial lysate by heat treatment (30 min, 70°C) and chromatography: HiTrap Phenyl FF column (2-0 M NaCl gradient, pH 8) and HiLoad 26/60 Superdex 75-pg column (pH 8), for the selenomethionine derivative: HiTrap QXL column (0-2 M NaCl gradient, pH 9) and HiLoad 26/60 Superdex 75-pg column (pH 8); Sulfurisphaera tokodaii [Tanaka 2007]
- from bacterial lysate by heat treatment (30 min, 70°C) and chromatography: HiTrap QXL column (0-2 M NaCl gradient, pH9) and HiLoad 26/60 Superdex 75-pg column (pH8); Sulfurisphaera tokodaii [Tanaka 2007]
- from crude lysate by HiTrap Ni2+-chelating affinity chromatography (gradient elution), gel filtration on HiLoad 16/60 Superdex 200 (pH7.9, 4 mM dihiothreitol), concentration to 15 mg/ml by ultrafiltration, yield: 45 mg pure protein per litre culture; Burkholderia thailandensis [Moon 2008]
- HisTrap column chromatography and Sephadex G-25 gel filtration; Salmonella enterica [Moore 2014]
- HisTrap nickel affinity column chromatography; Salmonella enterica [Pallares 2014]
- native enzyme by anion exchange chromatography, dialysis, and hydrophobic interaction chromatography, recombinant enzyme from Escherichia coli strain BL21(DE3); Methanosarcina mazei [Buan 2006a]
- nickel-chelating HiTrap chromatography (elution with 1 M imidazole), HiLoad 16/60 Superdex 200 gel filtration chromatography (2 mM dithiothreitol), concentration to 13 mg/ml by ultracentrifugation; Bacillus cereus [Park 2008a]
- partial purification of the enzyme is achieved from ribosomal fraction by salt extraction and ammonium sulfate fractionation, followed by two chromatographic steps; Lactobacillus leichmannii [Beck 1980]
- protamine sulfate, heat treatment and chromatography on Sephadex G-25 and DEAE-cellulose; Clostridium tetanomorphum [Vitols 1966, Mudd 1973]
- recombinant His-tagged enzyme from Escherichia coli strain BL21(DE3); Limosilactobacillus reuteri [St.Maurice 2007]
- recombinant His-tagged EutT from Escherichia coli to 70% purity; Salmonella enterica [Buan 2006b]
- recombinant His-tagged wild-type and mutant enzymes from Escherichia coli strain BL21(DE3); Salmonella enterica [Buan 2005]
- recombinant His-tagged wild-type and mutant PduOs from Escherichia coli by nickel affinity chromatography to over 99% homogeneity; Limosilactobacillus reuteri [Park 2012]
- recombinant maltose-binding-protein or GST fusion wild-type and mutant enzymes from Escherichia coli strain DH5alpha by amylose and glutathione affinity chromatography, respectively; Homo sapiens [Zhang 2006]
- recombinant PduO from Escherichia coli strain BL21 (DE3) cell culture medium; Bacillus cereus [Park 2011]
- recombinant solubilized enzyme from Escherichia coli 1.4fold to homogeneity, partial purification of recombinant truncated mutants, recombinant N-terminal domain to homogeneity; Salmonella enterica [Johnson 2004]
- recombinant tagless, wild-type CobA, and His7-tagged mutant enzymes by nickel affinity chromatography, the His-tag is cleaved off by rTEV protease; Salmonella enterica [Moore 2012]
- using a HisTrap FF column; Homo sapiens, Limosilactobacillus reuteri [Mera 2010]
- using a HiTrap SP HP FPLC column and gel filtration; Homo sapiens [Zhang 2009]
- using Ni-NTA chromatography; Limosilactobacillus reuteri [Park 2008b, Mera 2009]

Enzyme: EC 2.5.1.17: cob(I)yrinic acid a,c-diamide adenosyltransferase.

References:
[Vitols 1966] Vitols, E.; Walker, G.A.; Huennekens, F.M. Enzymatic conversion of vitamin B-12s to a cobamide coenzyme, alpha-(5,6-dimethylbenzimidazolyl)deoxyadenosylcobamide (adenosyl-B-12) (1966), J. Biol. Chem., 241, 1455-1461.
[Mudd 1973] Mudd, S.H. The adenosyltransferases (1973), The Enzymes, 3rd. Ed. (Boyer P. D. ed. ), 8, 121-154.
[Beck 1980] Beck, W.S. Ribosome-associated vitamin B12s adenosylating enzyme of Lactobacillus leichmannii (1980), Methods Enzymol., 67, 41-56.
[Debussche 1991] Debussche, L.; Couder, M.; Thibaut, D.; Cameron, B.; Crouzet, J.; Blanche, F. Purification and partial characterization of Cob(I)alamin adenosyltransferase from Pseudomonas denitrificans (1991), J. Bacteriol., 173, 6300-6302.
[Crouzet 1991] Crouzet, J.; Levy-Schil, S.; Cameron, B.; Cauchois, L.; Rigault, S.; Rouyez, M.C.; Blanche, F.; Debussche, L.; Thibaut, D. Nucleotide sequence and genetic analysis of a 13.1-kilobase-pair Pseudomonas denitrificans DNA fragment containing five cob genes and identification of structural genes encoding Cob(I)alamin adenosyltransferase, cobyric acid synthase, and bifunctional cobinamide kinase-cobinamide phosphate guanylyltransferase (1991), J. Bacteriol., 173, 6074-6087.
[Sato 1984] Sato, K.; Nakashima, T.; Shimizu, S. Assay, purification and characterization of cob(I)alamin adenosyltransferase of Protaminobacter ruber (1984), J. Nutr. Sci. Vitaminol., 30, 405-413.
[Suh 1995] Suh, S.J.; Escalante-Semerena, J.C. Purification and initial characterization of the ATP:corrinoid adenosyltransferase encoded by the cobA gene of Salmonella typhimurium (1995), J. Bacteriol., 177, 921-925.
[Fonseca 2001] Fonseca, M.V.; Escalante-Semerena, J.C. An in vitro reducing system for the enzymic conversion of cobalamin to adenosylcobalamin (2001), J. Biol. Chem., 276, 32101-32108.
[Johnson 2001] Johnson, C.L.; Pechonick, E.; Park, S.D.; Havemann, G.D.; Leal, N.A.; Bobik, T.A. Functional genomic, biochemical, and genetic characterization of the Salmonella pduO gene, an ATP:cob(I)alamin adenosyltransferase gene (2001), J. Bacteriol., 183, 1577-1584.
[Leal 2003] Leal, N.A.; Park, S.D.; Kima, P.E.; Bobik, T.A. Identification of the human and bovine ATP:Cob(I)alamin adenosyltransferase cDNAs based on complementation of a bacterial mutant (2003), J. Biol. Chem., 278, 9227-9234.
[Saridakis 2004] Saridakis, V.; Yakunin, A.F.; Xu, X.; Anandakumar, P.; Pennycooke, M.; Gu, J.; Cheung, F.; Lew, J.M.; Sanishvili, N.; Joachimiak, A.; Arrowsmith, C.H.; Edwards, A.M.; Christendat, D. The structural basis for methylmalonic aciduria. The crystal structure of archaeal ATP:cobalamin adenosyltransferase (2004), J. Biol. Chem., 279, 23646-23653.
[Stich 2005b] Stich, T.A.; Buan, N.R.; Escalante-Semerena, J.C.; Brunold, T.C. Spectroscopic and computational studies of the ATP:corrinoid adenosyltransferase (CobA) from Salmonella enterica: insights into the mechanism of adenosylcobalamin biosynthesis (2005), J. Am. Chem. Soc., 127, 8710-8719.
[Buan 2004] Buan, N.R.; Suh, S.J.; Escalante-Semerena, J.C. The eutT gene of Salmonella enterica encodes an oxygen-labile, metal-containing ATP:corrinoid adenosyltransferase enzyme (2004), J. Bacteriol., 186, 5708-5714.
[Johnson 2004] Johnson, C.L.; Buszko, M.L.; Bobik, T.A. Purification and initial characterization of the Salmonella enterica PduO ATP:Cob(I)alamin adenosyltransferase (2004), J. Bacteriol., 186, 7881-7887.
[Leal 2004] Leal, N.A.; Olteanu, H.; Banerjee, R.; Bobik, T.A. Human ATP:cob(I)alamin adenosyltransferase and its interaction with methionine synthase reductase (2004), J. Biol. Chem., 279, 47536-47542.
[Schubert 2006] Schubert, H.L.; Hill, C.P. Structure of ATP-bound human ATP:cobalamin adenosyltransferase (2006), Biochemistry, 45, 15188-15196.
[Buan 2006a] Buan, N.R.; Rehfeld, K.; Escalante-Semerena, J.C. Studies of the CobA-type ATP:Co(I)rrinoid adenosyltransferase enzyme of Methanosarcina mazei strain Go1 (2006), J. Bacteriol., 188, 3543-3550.
[Buan 2005] Buan, N.R.; Escalante-Semerena, J.C. Computer-assisted docking of flavodoxin with the ATP:Co(I)rrinoid adenosyltransferase (CobA) enzyme reveals residues critical for protein-protein interactions but not for catalysis (2005), J. Biol. Chem., 280, 40948-40956.
[Buan 2006b] Buan, N.R.; Escalante-Semerena, J.C. Purification and initial biochemical characterization of ATP:Cob(I)alamin adenosyltransferase (EutT) enzyme of Salmonella enterica (2006), J. Biol. Chem., 281, 16971-16977.
[St.Maurice 2007] St.Maurice, M.; Mera, P.E.; Taranto, M.P.; Sesma, F.; Escalante-Semerena, J.C.; Rayment, I. Structural characterization of the active site of the PduO-type ATP:Co(I)rrinoid adenosyltransferase from Lactobacillus reuteri (2007), J. Biol. Chem., 282, 2596-2605.
[Erger 2007] Erger, K.E.; Conlon, T.J.; Leal, N.A.; Zori, R.; Bobik, T.A.; Flotte, T.R. In vivo expression of human ATP:cob(I)alamin adenosyltransferase (ATR) using recombinant adeno-associated virus (rAAV) serotypes 2 and 8 (2007), J. Gene Med., 9, 462-469.
[Zhang 2006] Zhang, J.; Dobson, C.M.; Wu, X.; Lerner-Ellis, J.; Rosenblatt, D.S.; Gravel, R.A. Impact of cblB mutations on the function of ATP:cob(I)alamin adenosyltransferase in disorders of vitamin B12 metabolism (2006), Mol. Genet. Metab., 87, 315-322.
[Tanaka 2007] Tanaka, Y.; Sasaki, T.; Kumagai, I.; Yasutake, Y.; Yao, M.; Tanaka, I.; Tsumoto, K. Molecular properties of two proteins homologous to PduO-type ATP:cob(I)alamin adenosyltransferase from Sulfolobus tokodaii. (2007), Proteins, 68, 446-457.
[Park 2008a] Park, A.K.; Moon, J.H.; Lee, S.H.; Chi, Y.M. Crystallization and preliminary X-ray crystallographic studies of a PduO-type ATP:cob(I)alamin adenosyltransferase from Bacillus cereus (2008), Acta Crystallogr. Sect. F, 64, 648-650.
[Mera 2007] Mera, P.E.; St Maurice, M.; Rayment, I.; Escalante-Semerena, J.C. Structural and functional analyses of the human-type corrinoid adenosyltransferase (PduO) from Lactobacillus reuteri (2007), Biochemistry, 46, 13829-13836.
[Fan 2008] Fan, C.; Bobik, T.A. Functional characterization and mutation analysis of human ATP:Cob(I)alamin adenosyltransferase (2008), Biochemistry, 47, 2806-2813.
[St Maurice 2008] St Maurice, M.; Mera, P.; Park, K.; Brunold, T.C.; Escalante-Semerena, J.C.; Rayment, I. Structural characterization of a human-type corrinoid adenosyltransferase confirms that coenzyme B12 is synthesized through a four-coordinate intermediate (2008), Biochemistry, 47, 5755-5766.
[Moon 2008] Moon, J.H.; Park, A.K.; Jang, E.H.; Kim, H.S.; Chi, Y.M. Crystal structure of a PduO-type ATP: cobalamin adenosyltransferase from Burkholderia thailandensis (2008), Proteins, 72, 1066-1070.
[Park 2008b] Park, K.; Mera, P.; Escalante-Semerena, J.; Brunold, T. Kinetic and spectroscopic studies of the ATP:corrinoid adenosyltransferase PduO from Lactobacillus reuteri: Substrate specificity and insights into the mechanism of Co(II)corrinoid reduction (2008), Biochemistry, 47, 9007-9015.
[Mera 2009] Mera, P.; Maurice, M.; Rayment, I.; Escalante-Semerena, J. Residue Phe112 of the human-type corrinoid adenosyltransferase (PduO) enzyme of lactobacillus reuteri is critical to the formation of the four-coordinate Co(II) corrinoid substrate and to the activity of the enzyme (2009), Biochemistry, 48, 3138-3145.
[Padovani 2009] Padovani, D.; Banerjee, R. A rotary mechanism for coenzyme B(12) synthesis by adenosyltransferase (2009), Biochemistry, 48, 5350-5357.
[Mera 2010] Mera, P.; Escalante-Semerena, J. Dihydroflavin-driven adenosylation of 4-coordinate Co(II) corrinoids: are cobalamin reductases enzymes or electron transfer proteins? (2010), J. Biol. Chem., 285, 2911-2917.
[Zhang 2009] Zhang, J.; Wu, X.; Padovani, D.; Schubert, H.; Gravel, R. Ligand-binding by catalytically inactive mutants of the cblB complementation group defective in human ATP:cob(I)alamin adenosyltransferase (2009), Mol. Genet. Metab., 98, 278-284.
[Park 2011] Park, A.K.; Chi, Y.M.; Moon, J.H. Crystal structure of PduO-Type ATP:Cob(I)alamin adenosyltransferase from Bacillus cereus in a complex with ATP (2011), Biochem. Biophys. Res. Commun., 408, 417-421.
[Moore 2012] Moore, T.C.; Newmister, S.A.; Rayment, I.; Escalante-Semerena, J.C. Structural insights into the mechanism of four-coordinate Cob(II)alamin formation in the active site of the Salmonella enterica ATP:Co(I)rrinoid adenosyltransferase enzyme: critical role of residues Phe91 and Trp93 (2012), Biochemistry, 51, 9647-9657.
[Park 2012] Park, K.; Mera, P.E.; Escalante-Semerena, J.C.; Brunold, T.C. Spectroscopic characterization of active-site variants of the PduO-type ATP:corrinoid adenosyltransferase from Lactobacillus reuteri: insights into the mechanism of four-coordinate Co(II)corrinoid formation (2012), Inorg. Chem., 51, 4482-4494.
[Pallares 2014] Pallares, I.G.; Moore, T.C.; Escalante-Semerena, J.C.; Brunold, T.C. Spectroscopic studies of the Salmonella enterica adenosyltransferase enzyme SeCobA: molecular-level insight into the mechanism of substrate Cob(II)alamin activation (2014), Biochemistry, 53, 7969-7982.
[Moore 2014] Moore, T.C.; Mera, P.E.; Escalante-Semerena, J.C. The EutT enzyme of Salmonella enterica is a unique ATP:Cob(I)alamin adenosyltransferase metalloprotein that requires ferrous ions for maximal activity (2014), J. Bacteriol., 196, 903-910.
[Ortiz de Orue Lucana 2016] Ortiz de Orue Lucana, D.; Hickey, N.; Hensel, M.; Klare, J.P.; Geremia, S.; Tiufiakova, T.; Torda, A.E. The crystal structure of the C-terminal domain of the Salmonella enterica PduO protein an old fold with a new heme-binding mode (2016), Front. Microbiol., 7, 1010 .